Pathway figure: Inter-organ communication for the regulation of progenitors in the lymph gland
Paper: Intrinsic and Extrinsic Regulation of Hematopoiesis in Drosophila. Ferdinand Koranteng, et al. Mol Cells. 2022 Mar 31;45(3):101-108. PMC8926866, F3
Text mining of the figure suggests these Drosophila melanogaster genes: upd3, Gr63a, Or42a, Gr21a, Orco, sima, slif, Or49a, WASp, InR, Psc, Cam, Gat, lm

Caption: Odor is detected by Orco/Or42a which triggers release of GABA from the Kurs6 neuron in the brain. Basal levels of GABA detected by GABAB receptor (GABABR) in the lymph gland support progenitor maintenance through IP3 receptor (IP3R), cytosolic calcium, and CamKII/CaM. Under wasp infestation, combination of Or49a and Or42a produces high levels of GABA secretion from the brain. High GABA is transported and internalized by GABA transporter (Gat) after which it is converted through the GABA shunt pathway to generate succinate. Succinate stabilizes sima and enhances lamellocyte (LM) differentiation. A portion of succinate is utilized by the TCA cycle to create ROS for progenitor maintenance. Nutrient including amino acids is sensed by the fat body which in turn increases Drosophila insulin-like peptide 2 (dIlp2) release from the brain insulin producing cells (IPCs). dIlp2 progresses insulin receptor (InR) signaling in the MZ which eventually sustains progenitors through dTOR and Wnt/wg signaling. Alternatively, Slimfast (Slif) directly uptakes amino acids and merges into dTOR pathway. Also, in the PSC, dIlp2 activates InR and dTOR to control PSC number. Ambient CO2 is recognized by Gr63a/Gr21a inhibiting sima (Hif-α) in the ventral nerve cord (VNC). sima stabilization induces release of unpaired 3 (upd3) which is detected by domeless in the fat body. Fat body secrets dIlp6 which increases Serrate in the IZ and causes crystal cell differentiation. Red arrows, olfaction and GABA axis; Blue arrows, nutrient and insulin axis; Green arrows, CO2 and upd3/dIlp6 axis.
